cholesterol oxidase (GMC type) (EC 1.1.3.6): catalytic mechanism

Cholesterol oxidase, a monomeric flavoenzyme unique to bacteria, catalyses the oxidation and isomerisation of cholesterol to cholest-4-en-3-one. This is the first step in cholesterol catabolism used by a wide range of soil bacteria which can use cholesterol as sole carbon source. Two forms of the cholesterol oxidase are known which share no sequence homology. One contains a FAD cofactor covalently linked through a histidine residue (PDB:1i19) while the other, represented in this entry, contains a non-covalently bound FAD cofactor. This enzyme is part of a wider family the Cholesterol-Methane-Glucose oxidoreductases or GMC oxidoreductases. The enzyme may be used as a potent insecticidal agent, active against boll weevil larvae and other insects. The enzyme acts by lysing the cells of the mid-gut epithelium resulting in larval death.
Reference protein: Cholesterol oxidase, choB (P22637) of Brevibacterium sterolicum
Reaction: cholesterol (CHEBI:16113) + dioxygen (CHEBI:15379) => cholest-5-en-3-one (CHEBI:63906) + hydrogen peroxide (CHEBI:16240)

Mechanism proposal 1 (rating 3 of 3): The reductive-half reaction is initiated by the abstraction of the C3-OH proton by Glu361, and concomitant hydride transfer to the N5 of the non-covalently bound FAD cofactor. The oxidative-half reaction is thought to occur before the isomersation step, regenerating the FAD cofactor and deprotonating Glu361 by the reduction of molecular oxygen to hydrogen peroxide. The same glutamate residue acts as the general base in the isomerisation step, abstracting an alpha-keto proton which initiates double bond rearrangement between C4, C5 and C6.
Step 1. Glu361 abstracts the C3-OH proton, initiating hydride transfer from the cholesterol to N5 of the flavin cofactor, forming cholester-6-en-5-one.
Step 2. Glu361acts as a general acid towards the reduced FAD cofactor.
Step 3. The anionic Glu361 acts as a general base, abstracting the alpha-keto proton to form an enolate, stabilised through hydrogen bonding with His447.
Step 4. The enolate intermediate collapses, initiating a conjugate double bond rearrangement, and formation of the isomeric product.
Step 5. The oxidative half reaction reoxidizes the enzyme-bound flavin cofactor by the reduction of molecular oxygen to hydrogen peroxide.
Chemical components: native state of cofactor regenerated, inferred reaction step, overall product formed, hydride transfer, assisted keto-enol tautomerisation, cofactor used, overall reactant used, intermediate formation, proton transfer
References: Crystal structure of cholesterol oxidase complexed with a steroid substrate: Implications for flavin adenine dinucleotide dependent alcohol oxidases (PMID:8218217); Evaluation of the role of His447 in the reaction catalyzed by cholesterol oxidase. (PMID:9922167); Cholesterol Oxidase: Structure and Function (PMID:20213543); Cholesterol oxidase: biochemistry and structural features (PMID:19843169); Crystal Structure Determination of Cholesterol Oxidase fromStreptomycesand Structural Characterization of Key Active Site Mutants†,‡ (PMID:10194345); Crystal structure of cholesterol oxidase from Brevibacterium sterolicum refined at 1.8 Å resolution (PMID:2051487); GMC oxidoreductases. A newly defined family of homologous proteins with diverse catalytic activities. (PMID:1542121); Computational site-directed mutagenesis studies of the role of the hydrophobic triad on substrate binding in cholesterol oxidase. (PMID:28508424)

Catalytic residues:
- His492 (His447 in PDB 1coy chain A, CATH 3.50.50.60): electrostatic stabiliser, hydrogen bond donor, proton acceptor, proton donor
- Glu406 (Glu361 in PDB 1coy chain A, CATH 3.30.410.10): proton acceptor, proton donor
- Asn530 (Asn485 in PDB 1coy chain A, CATH 3.50.50.60): activator, electrostatic stabiliser, increase acidity, increase basicity
